Ortholog: Orthonairovirus nucleoprotein
KEGG ortholog K25348
Symbol: N

## Pathways
- Viral replication (map03240)
- Virion - Lassa virus and SFTS virus (map03273)

## Functional classification
- KEGG Orthology (KO) > Brite Hierarchies > Viral protein families > Viral proteins
- Viral proteins > -ssRNA viruses > Crimean-Congo hemorrhagic fever virus (Crimean-Congo hemorrhagic fever orthonairovirus)

## References
- Wang Y et al. Structure of Crimean-Congo hemorrhagic fever virus nucleoprotein: superhelical homo-oligomers and the role of caspase-3 cleavage. J Virol 86:12294-303 (2012) PMID:22951837
